L-ribulokinase
KEGG ortholog K00853
Symbol: araB
EC: 2.7.1.16

Reactions catalysed:
* ATP + D-Ribulose <=> ADP + D-Ribulose 5-phosphate (R01526)
* ATP + L-Ribulose <=> ADP + L-Ribulose 5-phosphate (R02439)

Pathways:
* Pentose and glucuronate interconversions (map00040)
* Metabolic pathways (map01100)

Functional classification:
* Enzymes > 2. Transferases > 2.7  Transferring phosphorus-containing groups > 2.7.1  Phosphotransferases with an alcohol group as acceptor > 2.7.1.16  ribulokinase

Genes in model organisms:
* Escherichia coli K-12 MG1655: araB
* Bacillus subtilis subsp. subtilis 168: araB

Cross-references:
* COG: COG1069
* GO: 0008741

References:
* Lee N et al. The organization of the araBAD operon of Escherichia coli. Gene 47:231-44 (1986) PMID:3549454
